rhto: Mannose type O-glycan biosynthesis
Organism: Rhodotorula toruloides
1 reaction and 3 genes.

- dolichyl D-mannosyl phosphate => dolichyl phosphate + H+ + mannan in the endoplasmic reticulum. dolichyl-phosphate-mannose--protein mannosyltransferase (EC 2.4.1.109), encoded by RHTO_02130 or RHTO_02306 or RHTO_07144. Included by getModelFromHomology